Pathway figure: Signal transduction mediated by BCR, FcRL1, CD19, and BCMA receptors on B-cells
Paper: FcRL1, a New B-Cell-Activating Co-Receptor. Zhitao Chen, et al. Int J Mol Sci. 2025 Jul;26(13). PMC12250417, F4
Text mining of the figure suggests these Homo sapiens genes: BCR, CD19, FCRL1, LYN, GRB2, SOS1, SYK, BTK, PLCG2, CDC42, RHOA, PCNA

Caption: Signal transduction mediated by BCR, FcRL1, CD19, and BCMA receptors on B-cells. Upon antigen binding, BCRs oligomerize into micro-clusters, which is paralleled by the simultaneous tyrosine phosphorylation of ITAMs in the cytoplasmic domains of the CD79A–CD79B heterodimers. This phosphorylation is mediated by Src family kinases, including Lyn, which are rapidly recruited following antigen binding. The phosphorylated ITAMs provide docking sites for the recruitment and activation of Syk. Syk subsequently phosphorylates and transactivates a series of downstream signaling molecules, which include PLC-γ2, BTK, and Vav. These enzymes work together with adaptor molecules like BLNK and BCAP to constitute a highly organized and dynamic signaling complex called the membrane proximal signalosome derived from Syk. CD19 also recruits the p85α/p110δ isoform of PI3K, acting to catalyze the conversion of PIP2 to PIP3. The balance between PIP2 and PIP3 is tightly regulated through the opposing effect of PI3K and the phosphatase and tensin homolog (pPTEN). This equilibrium is critical in modulating B-cell activation and remodeling of F-actin cytoskeleton by Wiskott–Aldrich syndrome protein (WASP) and neuronal WASP (N-WASP). WASP- and N-WASP-mediated actin reassembly and reorganization are responsible for B-cell spreading and BCR cluster formation. CD19 can independently trigger intracellular Ca2+ flux upon ligation by associating with CD21, CD81, and Leu13 to form a signal transduction complex that functions autonomously from the BCR complex. The resulting intracellular Ca2+ flux regulates downstream gene expression via the calcineurin/nuclear factor of an activated T-cell (NFAT) signaling pathway. BCR cross-linking alone resulted in phosphorylation of the intracellular Y281ENV motif of FcRL1, providing a docking site for c-Abl, an Src homology 2 (SH2) domain-containing kinase. The c-Abl can directly interact with tyrosine 211 (Y211) phosphorylated proliferating cell nuclear antigen(pPCNA) to modulate cell proliferation and cytoskeletal rearrangement. pPCNA at tyrosine 211 (Y211) promoted its association with the non-receptor tyrosine kinase c-Abl. On the other hand, phosphorylation of the intracellular Y281ENV motif of FcRL1 can recruit molecular complexes such as growth-factor receptor-bound protein-2 (GRB2), son of sevenless homolog 1 (SOS1), and SH2 domain-containing inositol polyphosphate 5-phosphatase 1 (SHIP-1) and negatively regulate the phosphorylation of ERK. A-proliferation inducing ligand (APRIL) is the specific receptor for BCMA, transmembrane activator, calcium modulator, and cyclophilin ligand interactor (TACI). BCMA/TACI signaling activates NF-κB signaling and up-regulates key cell cycle regulators (e.g., CCND1/2), anti-apoptotic proteins (e.g., Mcl1, Bcl-2, Bcl-xL, BIRC3), osteoclast promoting factors (e.g., CCL3/4, SDF-1) and adhesion molecules (e.g., ICAM-1, CD44). The APRIL/BCMA/TACI signaling cascade also triggers key immunosuppressive factors (e.g., IL-10, PD-L1, TGF-β, VEGF)
